MNXR122945: reaction in the MetaNetX namespace

Reaction: UDP + H(+) + vitexin 2''-O-beta-L-rhamnoside = UDP-beta-L-rhamnose + vitexin
Mass and charge balanced.
Compounds:
- UDP (MNXM1102128; chebi:58223), C9H11N2O12P2, charge -3, SMILES O=C1C=CN([C@@H]2O[C@H](COP(=O)([O-])OP(=O)([O-])[O-])[C@@H](O)[C@H]2O)C(=O)N1
- H(+) (MNXM1; mnx:PROTON), H, charge 1, SMILES [H+]
- vitexin 2''-O-beta-L-rhamnoside (MNXM726908; chebi:78636), C27H29O14, charge -1, SMILES C[C@@H]1O[C@H](O[C@@H]2[C@@H](O)[C@H](O)[C@@H](CO)O[C@H]2C2=C3OC(C4=CC=C(O)C=C4)=CC(=O)C3=C(O)C=C2[O-])[C@H](O)[C@H](O)[C@H]1O
- UDP-beta-L-rhamnose (MNXM1104675; chebi:83836), C15H22N2O16P2, charge -2, SMILES C[C@@H]1O[C@H](OP(=O)([O-])OP(=O)([O-])OC[C@H]2O[C@@H](N3C=CC(=O)NC3=O)[C@H](O)[C@@H]2O)[C@H](O)[C@H](O)[C@H]1O
- vitexin (MNXM732941; chebi:57963), C21H19O10, charge -1, SMILES O=C1C=C(C2=CC=C(O)C=C2)OC2=C1C(O)=CC([O-])=C2[C@@H]1O[C@H](CO)[C@@H](O)[C@H](O)[C@H]1O
EC numbers: 2.4.1

The same reaction in each source database:
- MetaCyc RXN-9705: UDP-beta-L-rhamnose + vitexin => vitexin 2''-O-beta-L-rhamnoside + UDP + H+
- ModelSEED rxn45837: Vitexin + UDP-L-rhamnose = UDP + Vitexin 2''-rhamnoside
